Candidate Homo sapiens genes, from OCR of the figure and alias matching: IDO1, CACNA1E, TSTD1, PLP1, KYNU, KMO, TDO2

Caption: Riboflavin is an essential determinant of the kynurenine pathway (). Kynurenine pathway is the main tryptophan catabolism pathway, with neuroactive metabolites known as kynurenines. This pathway is determined by vitamin B2 status, indicated by plasma riboflavin, and B6 status, indicated by circulating PLP; since both vitamins are essential cofactors. Flavin adenine dinucleotide is required for the formation of 3-hydroxykynurenine. PLP is required for the formation of anthranilic acid, 3-hydroxyanthranilic acid, kynurenic acid, and xanthurenic acid. TDO, tryptophan 2,3-dioxygenase; IDO, indoleamine 2,3-dioxygenase; KAT, kynurenine aminotransferase; KYNU, kynureninase; KMO, kynurenine 3-monooxygenase; PLP, pyridoxal phosphate; B2, riboflavin.
Paper: Riboflavin Has Neuroprotective Potential: Focus on Parkinson’s Disease and Migraine. Eyad T. Marashly, et al. Front Neurol. 2017;8:333. PMC5517396, F3
Pathway figure: Riboflavin is an essential determinant of the kynurenine pathway ()
